Characterised fungal biosynthetic genes: HC-toxin (FunBGCs)

Organism: Bipolaris zeicola SB111

Genes, in cluster order
- TOXF (AAD45321.1): amidotransferase TOXF

References: PMID 10627051